Text mining of the figure suggests these Homo sapiens genes: IL1B, MAPK13, TNF, IL1A, MAPK12, MAPK14, MAPK11, MAPK8, MAPK10, ACSM3, MAPK9

Caption: Schematic illustrating the proposed mechanism of neuroprotective role of TAK1 inhibition by OZ. TAK1 plays a central role in several signaling pathways involved in early brain injury after SAH. As illustrated, several toxic stimuli (e.g. TNF-α and IL-1β) induced by SAH cause an increase in TAK1 activity in neurons, leading to NF-κB, JNK, and p38 activation, which further activate the apoptotic pathway. Inhibition of TAK1 by OZ will block the signal transduction to protect the neurons from apoptosis, eventually prevent the EBI.
Paper: TGFβ-activated Kinase 1 (TAK1) Inhibition by 5Z-7-Oxozeaenol Attenuates Early Brain Injury after Experimental Subarachnoid Hemorrhage. Dingding Zhang, et al. J Biol Chem. 2015 Aug 7;290(32):19900-19909. PMC4528149, FIGURE 10
Pathway figure: Schematic illustrating the proposed mechanism of neuroprotective role of TAK1 inhibition by OZ
